1-deoxy-D-xylulose 5-phosphate biosynthesis in Rhizobium etli (strain ATCC 51251 / DSM 11541 / JCM 21823 / NBRC 15573 / CFN 42)

Class: Metabolic intermediate biosynthesis

Sub-pathway: 1-deoxy-D-xylulose 5-phosphate from D-glyceraldehyde 3-phosphate and pyruvate
Step 1 of 1: 1-deoxy-D-xylulose-5-phosphate synthase, gene dxs (RHE_CH00913), UniProt Q2KBR2, EC 2.2.1.7
  D-glyceraldehyde 3-phosphate + pyruvate + H(+) = 1-deoxy-D-xylulose 5-phosphate + CO2 [RHEA:12605]
  Cofactors: Mg(2+), thiamine diphosphate
  Function: Catalyzes the acyloin condensation reaction between C atoms 2 and 3 of pyruvate and glyceraldehyde 3-phosphate to yield 1-deoxy-D-xylulose-5-phosphate (DXP).
  Evidence for the pathway: by sequence model
